RPS23 (ribosomal protein S23)
Signalling relations curated in SPIKE. Organism: Homo sapiens.

Member of: 40S ribosomal complex (complex); Ribosomal proteins (family)
Interacts with: PRMT1 (IP) [PMID 16713569]; UBR7 (IP) [PMID 16713569]; MAP3K1 (Y2H) [PMID 14743216, 17145710]; GRB2 (Y2H) [PMID 17145710]; MAP3K14 (Y2H) [PMID 14743216, 17145710]